# Zinc finger protein 64 homolog, isoforms 1 and 2 (gene ZFP64, UniProt Q9NPA5, HMDBP10915, locus 20q13.2); also called Zfp-64, Zinc finger protein 338

Organism: Homo sapiens
Location: Nucleus (Probable)
General function: Involved in zinc ion binding
Specific function: May be involved in transcriptional regulation

## Associated metabolites
Zinc

## Gene Ontology
Component: intracellular; cell part
Function: cation binding; nucleic acid binding; zinc ion binding; transition metal ion binding; binding; metal ion binding; ion binding

## References
PMID 14702039, PMID 15489334, PMID 17525332, PMID 11780052